SNORD6 (Homo sapiens): relations recorded in Comparative Toxicogenomics Database

SNORD6 is affected by (-)-epigallocatechin 3-gallate [PMID 22079256]; benzo[a]pyrene [PMID 27901495]; chromium(6+) [PMID 30690063]; methylisothiazolinone [PMID 31629900]; potassium chromate [PMID 22079256, 22714537].